VS-5584
Homo sapiens, Comparative Toxicogenomics Database, MeSH C585120

VS-5584 results in increased expression of mRNA:
- BBC3, BCL2L11, CDKN1B, FASLG (PMID 29574283)

VS-5584 results in decreased expression of mRNA:
- BIRC3, MYC, TERT, XIAP (PMID 29574283)

VS-5584 results in decreased phosphorylation of protein:
- NFKBIA, RPS6 (PMID 29574283)

VS-5584 results in increased cleavage of protein:
- CASP3 (PMID 29574283)

Interactions in context:
- [Arsenic Trioxide co-treated with VS-5584] results in increased expression of BBC3 mRNA (PMID 29574283)
- [Arsenic Trioxide co-treated with VS-5584] results in increased expression of BCL2L11 mRNA (PMID 29574283)
- [Arsenic Trioxide co-treated with VS-5584] results in decreased expression of BIRC3 mRNA (PMID 29574283)
- Arsenic Trioxide promotes the reaction [VS-5584 results in increased cleavage of CASP3 protein] (PMID 29574283)
- [Arsenic Trioxide co-treated with VS-5584] results in increased expression of CDKN1B mRNA (PMID 29574283)
- [Arsenic Trioxide co-treated with VS-5584] results in increased expression of FASLG mRNA (PMID 29574283)
- VS-5584 promotes the reaction [Arsenic Trioxide results in decreased expression of MYC mRNA] (PMID 29574283)
- Arsenic Trioxide promotes the reaction [VS-5584 results in decreased phosphorylation of NFKBIA protein] (PMID 29574283)
- [Arsenic Trioxide co-treated with VS-5584] results in decreased phosphorylation of RPS6 protein (PMID 29574283)
- [Arsenic Trioxide co-treated with VS-5584] results in decreased expression of TERT mRNA (PMID 29574283)
- [Arsenic Trioxide co-treated with VS-5584] results in decreased expression of XIAP mRNA (PMID 29574283)

Effects on cell and tissue processes:
- VS-5584 promotes the reaction [Arsenic Trioxide results in increased apoptotic process], in Blood, Cell Line, Tumor (PMID 29574283)
- VS-5584 results in increased apoptotic process, in Blood, Cell Line, Tumor (PMID 29574283)
- VS-5584 promotes the reaction [Arsenic Trioxide results in decreased cell growth], in Blood, Cell Line, Tumor (PMID 29574283)
- VS-5584 results in decreased cell growth, in Blood, Cell Line, Tumor (PMID 29574283)
- [Arsenic Trioxide co-treated with VS-5584] results in increased negative regulation of mitotic cell cycle, in Blood, Cell Line, Tumor (PMID 29574283)
- VS-5584 results in increased negative regulation of mitotic cell cycle, in Blood, Cell Line, Tumor (PMID 29574283)
